The Acyclic Tetrabutylamide (ACTB) Family (TC 2.B.32)

Transporter Classification Database family. Class 2: Electrochemical Potential-driven Transporters; subclass 2.B: Nonribosomally synthesized porters.

H+/Cl- co-transport activities of six acyclic tetrabutylamides were compared in synthetic EYPC liposomes (Sidorov et al. 2003). The ion transport activity of the most active compound, trimer 3, was an order of magnitude greater than that of calix[4]arene tetrabutylamide C1, a macrocycle known to function as a synthetic ion channel. Trimer 3 induces a stable potential in liposomes experiencing a transmembrane Cl-/SO42- gradient. It co-transports H+ and Cl-. The overall process is not electrically silent as trimer 3 induces a stable potential due to the transmembrane anionic gradient. Thus, the low molecular weight trimer 3 transports Cl-, maintains a transmembrane potential, and has high activity at μM concentrations (Sidorov et al. 2003).

Amide functionalized calix[4]-arenes and acyclic oligophenoxyacetamides transport Cl- across membranes. zmost effective of these Cl- transporters were the partial cone calix[4]arene (paco3), snd an acyclic trimer of phenoxyacetamide (Seganish et al. 2006). The C3-symmetric triamide selectively transports NO3- anions across lipid vesicles. This H+:NO3- co-transporter alters the pH inside of liposomes experiencing a NO3-/Cl- gradient (Santacroce et al. 2006). For example, tris(5-nitro-2-butylamidomethoxyphenyl) methane selectively transports NO3- over Cl-

Prodigiosin is the parent compound of the tripyrrolic natural products known as the prodigiosenes. Some of these natural products and their synthetic analogs show anti-cancer, immunosuppressive and antimicrobial actions, amongst otherbiological activities. One mechanism put forth to explain their biological activity is that since prodigiosenes are typically protonated at physiological pH, they can alter intracellular pH via HCl co-transport (or Cl-/OH- exchange) across cell membranes. Prodigiosene analogs with different -O-aryl substituents attached to the B-ring of the tripyrrolic skeleton have been synthesized, and these analogs can exist as a mixture of two stable α and β conformers in acidic solution, both of which can bind anions in solution. The electronic nature of the O-aryl substituent on the B-ring influences the rate at which these prodigiosenes catalyze transmembrane anion transport, i.e. the prodigiosenes with the higher pKa had greater Cl-/NO3- exchange rates (Marchal et al. 2014). Synthetic ion transporters can induce apoptosis by allowing Cl- transport into cells (Davis 2014). The design of small molecule anion carriers has been reviewed in addition to advances in the design of synthetic anion channels (Gale et al. 2017).

Calixarene-based artificial ionophores catalyze chloride transport across natural liposomal bilayers. For example, an amphiphilic calix[6]arene, alone or complexed with an axle to form a pseudo-rotaxane, has been embedded into liposomes prepared from 1-palmitoyl-2-oleoyl-sn-glycero-3-phosphocholine (POPC) and the permeability of the membrane-doped liposomes towards Cl- ions has been evaluated by using lucigenin as the fluorescent probe. The pseudo-rotaxane promotes transmembrane transport of Cl- ions more than calix[6]arene does. The quenching of lucigenin was very fast for liposomes doped with the positively charged axle alone. Molecular dynamics (MD) simulations and quantum-chemical calculations provided semi-quantitative support for these results (Pilato et al. 2021). The rotaxanes described here may be structurally related to those in TC family 2.B.60.

Photoswitchable calixarenes are available for the light-controlled transport activation of cationic peptide cargos across model lipid bilayers and inside living cells. This approach was based on rationally designed p-sulfonatocalix[4]arene receptors equipped with a hydrophobic azobenzene arm, which recognize cationic peptide sequences in the nM range (Martins et al. 2023). Activation of membrane peptide transport occurs in synthetic vesicles and living cells, especially for calixarene activators featuring the azobenzene arm in the E configuration.